Calotropin
KEGG compound C08855

[Properties]
- Formula: C29H40O9
- Exact mass: 532.2672
- Mol weight: 532.62

[Classification]
- Lipids > ST  Sterol lipids > ST01 Sterols > ST0112 Cardanolides and derivatives
- Phytochemical compounds > Terpenoids > Steroids > Cardanolide
- Glycosides > O-glycosides > Cardiac glycosides

[Cross-references]
- CAS: 1986-70-5
- PubChem: 11048
- ChEBI: 3329
- LIPIDMAPS: LMST01120046
- KNApSAcK: C00003609
- NIKKAJI: J7.843C
